Sum1p/Rfm1p/Hst1p complex
Organism: Saccharomyces cerevisiae S288C
Source: CYC2008 curated catalogue

Subunits:
HST1
RFM1
SUM1

Method: Affinity Capture-Western
References: PMID 12612074